One subsystem of Feist2007_EcMetabol_flux1 (BioModels MODEL3023609334), a genome-scale metabolic model of Escherichia coli: 6 reactions and 8 genes.

- Glycolaldehyde + H2O + NAD+ => Glycolate + 2 H + Nicotinamide adenine dinucleotide reduced in the cytosol. Glycolaldehyde dehydrogenase (EC 1.2.1.21), encoded by aldA.
- 10 Formyltetrahydrofolate + H2O => Formate + H + 5 6 7 8 Tetrahydrofolate in the cytosol. formyltetrahydrofolate deformylase (EC 3.5.1.10), encoded by purU.
- Glycine + NAD+ + 5 6 7 8 Tetrahydrofolate => CO2 + 5 10 Methylenetetrahydrofolate + Nicotinamide adenine dinucleotide reduced + Ammonium in the cytosol. Glycine Cleavage System (EC 1.4.4.2, 1.8.1.4, 2.1.2.10), encoded by gcvH and gcvP and gcvT and lpd.
- 5 10 Methylenetetrahydrofolate + NADP+ <=> 5 10 Methenyltetrahydrofolate + Nicotinamide adenine dinucleotide phosphate reduced in the cytosol. methylenetetrahydrofolate dehydrogenase NADP (EC 1.5.1.5), encoded by folD.
- H2O + 5 10 Methenyltetrahydrofolate <=> 10 Formyltetrahydrofolate + H in the cytosol. methenyltetrahydrofolate cyclohydrolase (EC 3.5.4.9), encoded by folD.
- 2 H + 5 10 Methylenetetrahydrofolate + Nicotinamide adenine dinucleotide reduced => 5 Methyltetrahydrofolate + NAD+ in the cytosol. 5 10 methylenetetrahydrofolate reductase NADH (EC 1.5.1.20), encoded by metF.

Subsystem: Folate Metabolism